Pathway figure: The carotenoid biosynthesis pathway
Paper: Genetic Engineering and Innovative Cultivation Strategies for Enhancing the Lutein Production in Microalgae. Bert Coleman, et al. Mar Drugs. 2024 Aug;22(8). PMC11355070, F1
Automatic matches of the figure's words to Homo sapiens gene names (unchecked): CTSL, NLN, SLC26A4, PTGDS, CHN2, NKX2-1

Caption: Schematic overview of the carotenoid biosynthesis pathway. The carotenoid biosynthesis starts with the synthesis of isopentyl pyrophosphate (IPP) through either the mevalonate (MVA) pathway or the methyl-D-erythritol phosphate (MEP) pathway located in the chloroplast [40]. IPP isomerizes to dimethylallyl diphosphate (DMAPP) and together they produce the immediate precursor of the carotenoid synthesis, geranylgeranyl pyrophosphate (GGPP). The condensation of two GGPP molecules leads to the formation of a colorless carotene, phytoene, by enzyme phytoene synthase (PSY). This PSY-catalyzed reaction is known to be the most important rate-limiting step in the carotenoid biosynthetic pathway [41]. Phytoene is converted to lycopene via a multi-step desaturation reaction catalyzed by phytoene desaturase (PDS) and ζ-carotene desaturase (ZDS) [42]. The cyclization of lycopene is the branching point of the carotenoid synthesis pathway into an α-branch and β-branch. In the α-branch, lycopene-ε-cyclase (LCYE) and lycopene β-cyclase (LCYB) catalyze lycopene to α-carotene, and then cytochrome P450 β-hydroxylase (CYPC97A) and cytochrome P450 ε-hydroxylase (CYPC97C) convert α-carotene to lutein [40]. In the β-branch, lycopene β-cyclase (LCYB) catalyzes lycopene to β-carotene, which is further hydroxylated by β-carotene hydroxylase (BCH) to form zeaxanthin [7]. Zeaxanthin epoxidase (ZEP) then converts zeaxanthin to violaxanthin. Violaxanthin can be converted to neoxanthin or enter the xanthophyll cycle, where it can be reversibly converted back to zeaxanthin via antheraxanthin to balance light harvesting and photoprotection
